MNXR99855: Glycerol-3-phosphate acyltransferase (C14:0)

Reaction: 1-tetradecanoyl-sn-glycerol 3-phosphate (MNXM1371573) + acyl carrier protein = sn-glycerol 3-phosphate (MNXM66) + myristoyl-[acyl-carrier protein] (MNXM728548)
Not balanced or not checked.
Compounds:
- 1-tetradecanoyl-sn-glycerol 3-phosphate (MNXM1371573; chebi:72683), C17H33O7P, charge -2, SMILES CCCCCCCCCCCCCC(=O)OC[C@@H](O)COP(=O)([O-])[O-]
- acyl carrier protein (named as in the source reaction)
- sn-glycerol 3-phosphate (MNXM66; chebi:57597), C3H7O6P, charge -2, SMILES O=P([O-])([O-])OC[C@H](O)CO
- myristoyl-[acyl-carrier protein] (MNXM728548; chebi:50651), C14H27OS*, charge 0, SMILES [*]SC(=O)CCCCCCCCCCCCC
EC numbers: 2.3.1.15 (glycerol-3-phosphate 1-O-acyltransferase)

The same reaction in each source database:
- BiGG G3PAT140 (Glycerol-3-phosphate acyltransferase (C14:0)): 1-tetradecanoyl-sn-glycerol 3-phosphate + Acyl carrier protein = Glycerol 3-phosphate + Myristoyl-ACP (n-C14:0ACP)
- BiGG G3PAT140_h (Glycerol-3-phosphate: acyl-ACP acyltransferase (14:0)): Acyl carrier protein + 1-tetradecanoyl-sn-glycerol 3-phosphate = Glycerol 3-phosphate + Myristoyl-ACP (n-C14:0ACP)
